Heparan sulfate + H2O <=> Heparan sulfate + G13034
KEGG reaction R07811

Equation:
Heparan sulfate + H2O <=> Heparan sulfate + G13034

Compounds:
H2O (C00001, H2O)
Heparan sulfate (C00925, (C12H15NO10(R1)3(R2))n)

Pathways:
Glycosaminoglycan degradation (map00531)
Metabolic pathways (map01100)

Modules:
Heparan sulfate degradation (M00078)

Enzymes:
heparanase (EC 3.2.1.166)
(EC 3.2.1.-)

Orthologs:
heparanase (HPSE, K07964): human HPSE; Arabidopsis GUS2, GUS3, GUS1
heparanase 2 (HPSE2, K07965): human HPSE2
